MNXR184185: reaction in the MetaNetX namespace

Reaction: coclaurine (MNXM1370977) + NADP(+) (MNXM5) = 2 H(+) (MNXM1) + NADPH (MNXM738702) + (4'R)-11'-hydroxy-10'-methoxy-5'-azaspiro[cyclohexane-1,2'-tricyclo[6.3.1.04,12]dodecane]-'(12'),2,5,8',10'-pentaen-4-one (MNXM818764)
Mass and charge balanced.

The same reaction in each source database:
- ModelSEED rxn41679: NADP + Coclaurine = NADPH + H+ + (4'R)-11'-hydroxy-10'-methoxy-5'-azaspiro[cyclohexane-1,2'-tricyclo[6.3.1.04,12]dodecane]-'(12'),2,5,8',10'-pentaen-4-one
